# 5-Methyltetrahydrofolic acid
Organism: Homo sapiens

Receptors in cell-cell communication lists:
FOLR1 (Folate receptor alpha): listed by MEBOCOST; metabolite transporter